Text mining of the figure suggests these Homo sapiens genes: TNF, TWIST1, MIR10B, CDH1, IGF1R, BMP4, CCN1, CCN2, CCN3, CCN4, CCN5, CCN6, EGF, NDRG1, MMP1, CDH2, CTNNB1

Caption: Dual role of CCN proteins in breast cancer. This schematic diagram illustrates that CCN1 initiate breast tumor by modulating αV integrin proteins and Rac1-NOX complex formation. CCN1 proliferate the tumor via αV and extracellular-signal-regulated kinase (ERK), CCN2 via interleukin11, bone morphogenetic protein-9 (BMP-9), CCN3 via epidermal growth factor (EGF) and CCN4 via N-Myc downstream regulated 1 (NDRG1). CCN1, CCN2, CCN3, CCN4 can upregulate matrix metalloproteinase-1 (MMP-1), transforming growth factor beta (TGFβ), Ca oscillation and RANKL/OPG ratio, N-cadherin, snail and β-catenin proteins, respectively. They can also down-regulate protease-activated receptor (PAR), interleukin 11 and BMP-9, cell adhesion, E-cadherin respectively, and metastasize the tumor to distant organs. CCN1 can inhibit tumor growth by upregulating tumor necrosis factor (TNF), CCN3 by binding with TGFβ, CCN5 by upregulating homeobox D10 pathway, p27Kip1 and downregulating twist-related protein 1 (TWIST1), microRNA 10b (miR-10b), epithelial–mesenchymal transition transcription (EMT transcription), CCN6 by downregulating E-cadherin expression, IGF-1R (insulin-like growth factor type 1 receptor) signaling, BMP4 (bone morphogenetic protein 4)/TAK1(transforming growth factor-β-activated kinase 1)/p38.
Paper: Potential Role of CCN Proteins in Breast Cancer: Therapeutic Advances and Perspectives. Kazi Ahsan Ahmed, et al. Curr Oncol. 2021 Dec;28(6):4972-4985. PMC8700172, F1
Pathway figure: Role of CCN Proteins in Breast Cancer: Therapeutic Advances and Perspectives
